Caption: Metal-based platforms induce synergistic therapeutic strategies for enhanced immunotherapy. In addition to activating tumor immunotherapy triggered by the cGAS-STING pathway, metal nanomaterials can also be combined with chemotherapy, radiotherapy, chemodynamic therapy, and photothermal therapy to enhance the therapeutic effects on tumors. Moreover, cancer vaccines synthesized from metal nanomaterials can be used to enhance tumor immunity in some “cold tumors” with low immunogenicity
Paper: Unleashing the
Potential of Metal Ions in cGAS-STING
Activation: Advancing Nanomaterial-Based Tumor Immunotherapy. Xingyin Li, et al. ACS Omega. 2025 Apr 01;10(12). PMC11966298, F3
Pathway figure: Metal-based platforms induce synergistic therapeutic strategies for enhanced immunotherapy
